HAUS4: pathway-derived functional interactions
Reactome functional interaction network. Organism: Homo sapiens.

HAUS4 acts on [catalysis] RAB8A.
HAUS4 is acted on by [activation] SEPTIN2.
HAUS4 is acted on by [catalysis, same complex, shared input] PLK1.
HAUS4 is functionally linked, without direction, to [same complex, shared input] AHI1, AJUBA, B9D1, B9D2, BORA, C2CD3, CC2D2A, CEP164, CEP83, CEP89, FBF1, HMMR, MARK4, MKS1, MZT1, MZT2A, MZT2B, NEDD1, NME7, NPHP1, NPHP4, NUMA1, RAB11A, RAB3IP, RPGRIP1L, SCLT1, TCTN1, TCTN2, TCTN3, TMEM216, TMEM67, TPX2, TTBK2, TUBG1, TUBG2, TUBGCP2, TUBGCP3, TUBGCP4, TUBGCP5, TUBGCP6.
HAUS4 is functionally linked, without direction, to [same complex] ACTR1A, AKAP9, ALMS1, AURKA, CCP110, CDK1, CDK5RAP2, CEP131, CEP135, CEP152, CEP162, CEP192, CEP250, CEP290, CEP41, CEP43, CEP57, CEP63, CEP70, CEP72, CEP76, CEP78, CEP97, CETN2, CKAP5, CLASP1, CNTRL, CPAP, CSNK1D, CSNK1E, DCTN1, DCTN2, DCTN3, DYNC1H1, DYNC1I2, DYNLL1, HAUS1, HAUS2, HAUS3, HAUS5, HAUS6, HAUS7, HAUS8, HSP90AA1, IQCB1, KIF24, MAPRE1, NDE1, NEK2, NINL, ODF2, OFD1, PAFAH1B1, PCM1, PCNT, PLK4, PPP2R1A, PRKACA, PRKAR2B, SDCCAG8, SFI1, SSNA1, TUBA1A, TUBA4A, TUBB, TUBB4A, TUBB4B, YWHAE, YWHAG.